Reaction: Aspartyl-Prolyl-Lysine (MNXM744656) [side 1] = Aspartyl-Prolyl-Lysine (MNXM744656) [side 2]
Mass and charge balanced. Transport between compartments.
Compounds:
- Aspartyl-Prolyl-Lysine (MNXM744656; biggM:aspprolys), C15H26N4O6, charge 0, SMILES N[C@H](CC(=O)[O-])C(=O)N1CCC[C@@H]1C(=O)N[C@H](CCCC[NH3+])C(=O)O

The same reaction in each source database:
- BiGG: Aspartyl-Prolyl-Lysine [model boundary] = Aspartyl-Prolyl-Lysine [extracellular]

Names: Exchange of AspProLys

Source identifiers: BiGG EX_aspprolys_e
MetaNetX MNXR156722
